Caption: Life cycle of Zika virus. Zika virus has a single-stranded positive RNA genome, which is about 11kb in length and is complexed with the viral capsid protein (C) within the nucleocapsid, whereas the outer membrane of the virion is a lipid bilayer containing the viral membrane protein (M), and envelope protein (E), as shown on the left. Virions attach to the surface of a host cell by interactions between viral surface glycoproteins and cell surface receptors and subsequently enter the cell by receptor-mediated endocytosis and are internalized into clathrin-coated pits (1). Acidification of the endosomal vesicle triggers conformational changes in the virion, fusion of the viral and cell membranes, and particle disassembly and the genome is released into the cytoplasm (2). The positive-sense genomic RNA is translated into a single polyprotein (3) that is processed cotranslationally and post-translationally by cellular and viral proteases (4). This cleavage makes a total of 10 proteins: 3 structural proteins (C, prM [glycosylated precursor to M], and E) and 7 nonstructural proteins (NS1, NS2A, NS2B, NS3, NS4A, NS4B, and NS5). The structural proteins are located at the N-terminus of the polyprotein, and the nonstructural proteins are found at the C-terminus (shown inset). Genome replication occurs on intracellular membranes known as vesicle packages, which facilitate the assembly of the viral replication complex containing viral RNA and cellular and viral proteins, for example, NS3 and NS5 (5). Replication initiates with negative-strand RNA synthesis, and this then serves as a template for the synthesis of multiple copies of the positive-strand genomic RNA (6). Virus assembly occurs on the surface of the endoplasmic reticulum (7) by budding, and nascent virus particles travel along the host secretory pathway through the trans-Golgi network (8), where virion maturation occurs followed by release from the cell by exocytosis (9). [Color figure can be viewed in the online issue, which is available at www.annalsofneurology.org.]
Paper: Zika Virus: An Emergent Neuropathological Agent. Martyn K. White, et al. Ann Neurol. ;80(4):479-489. PMC5086418, F3
Pathway figure: Life cycle of Zika virus
